MNXR131466: alpha-amylase

Reaction: D-maltose (MNXM1106000) + 2-nitrophenol (MNXM3468) = o-Nitrophenylmaltoside (MNXM168736) + H2O (WATER)
Not balanced or not checked.
Compounds:
- D-maltose (MNXM1106000; chebi:17306), C12H22O11, charge 0, SMILES OC[C@H]1O[C@H](O[C@H]2[C@H](O)[C@@H](O)C(O)O[C@@H]2CO)[C@H](O)[C@@H](O)[C@@H]1O
- 2-nitrophenol (MNXM3468; chebi:57703), C6H4NO3, charge -1, SMILES O=[N+]([O-])C1=C([O-])C=CC=C1
- o-Nitrophenylmaltoside (MNXM168736; sabiorkM:27943)
- H2O (WATER; mnx:WATER), H2O, charge 0, SMILES [H]O[H]
EC numbers: 3.2.1.1 (alpha-amylase)

The same reaction in each source database:
- SABIO-RK 12720: H2O + o-Nitrophenylmaltoside = Maltose + o-Nitrophenol
